# Putative DNA-invertase from lambdoid prophage Rac (pinR, b1374, UniProt P0ADI0)

Organism: Escherichia coli K-12 MG1655
EC: 3.1.22.-, 6.5.1.-
General function: DNA recombination

## Gene Ontology
Function: DNA binding; DNA integration; DNA recombination; recombinase activity